MNXR120917: reaction in the MetaNetX namespace

Reaction: diphosphate (MNXM11) + (31R)-8-ethyl-12-methylbacteriochlorophyll c (MNXM165289) = (2E,6E)-farnesyl diphosphate (MNXM1363833) + (31R)-8-ethyl-12-methylbacteriochlorophyllide c (MNXM163622) + H(+) (MNXM1)
Mass and charge balanced.
Compounds:
- diphosphate (MNXM11; chebi:33019), HO7P2, charge -3, SMILES [H]OP(=O)([O-])OP(=O)([O-])[O-]
- (31R)-8-ethyl-12-methylbacteriochlorophyll c (MNXM165289; metacycM:CPD-18859), C49H59MgN4O4, charge -1, SMILES CCC1=C(C)C2=CC3=C([C@@H](C)O)C(C)=C4C(C)=C5[C@@H](C)[C@H](CCC(=O)OC/C=C(\C)CC/C=C(\C)CCC=C(C)C)C6=N5~[Mg]5(N7C(=CC1=N2~5)C(C)=C1C(=O)[CH-]C6=C17)N34
- (2E,6E)-farnesyl diphosphate (MNXM1363833; chebi:175763), C15H25O7P2, charge -3, SMILES CC(C)=CCC/C(C)=C/CC/C(C)=C/COP(=O)([O-])OP(=O)([O-])[O-]
- (31R)-8-ethyl-12-methylbacteriochlorophyllide c (MNXM163622; metacycM:CPD-18858), C34H34MgN4O4, charge -2, SMILES CCC1=C(C)C2=CC3=C([C@@H](C)O)C(C)=C4C(C)=C5[C@@H](C)[C@H](CCC(=O)[O-])C6=N5~[Mg]5(N7C(=CC1=N2~5)C(C)=C1C(=O)[CH-]C6=C17)N34
- H(+) (MNXM1; mnx:PROTON), H, charge 1, SMILES [H+]
EC numbers: 2.5.1.bl

The same reaction in each source database:
- MetaCyc RXN-17442: (31R)-8-ethyl-12-methylbacteriochlorophyllide c + (2E,6E)-farnesyl diphosphate + H+ => (31R)-8-ethyl-12-methylbacteriochlorophyll c + diphosphate
